GZF3 (SGD:S000003646)
Organism: Saccharomyces cerevisiae S288C
Type: Gene Ontology causal activity model

Annotated activities:
- GZF3 has DNA-binding transcription factor activity, RNA polymerase II-specific [mutant phenotype: PMID 19380492]
- GZF3 acts in nitrogen catabolite repression of transcription [mutant phenotype: PMID 9171427]
- GZF3 acts in negative regulation of transcription by RNA polymerase II [mutant phenotype: PMID 9171383]
- GZF3 acts in maintenance of protein location in nucleus [physical interaction: PMID 19380492]
- GZF3 has sequence-specific DNA binding [direct assay: PMID 9171383]
- GZF3 has zinc ion binding [automatically integrated combinatorial: PMID 30358795]
Other statements:
- GZF3 (located in nucleus) [direct assay: PMID 19380492]